Left side:
- wogonin [wogonin(1−)]: CHEBI:78338; formula C16H11O5, charge -1; SMILES COc1c([O-])cc(O)c2c(=O)cc(-c3ccccc3)oc12
- ATP [ATP(4−)]: CHEBI:30616; formula C10H12N5O13P3, charge -4; SMILES Nc1ncnc2c1ncn2[C@@H]1O[C@H](COP(=O)([O-])OP(=O)([O-])OP(=O)([O-])[O-])[C@@H](O)[C@H]1O
- H2O [water]: CHEBI:15377; formula H2O, charge 0; SMILES O
Right side:
- wogonin 7-O-phosphate [wogonin 7-O-phosphate(2-)]: CHEBI:747524; formula C16H11O8P, charge -2
- AMP [adenosine 5'-monophosphate(2−)]: CHEBI:456215; formula C10H12N5O7P, charge -2; SMILES Nc1ncnc2c1ncn2[C@@H]1O[C@H](COP(=O)([O-])[O-])[C@@H](O)[C@H]1O
- phosphate [hydrogenphosphate]: CHEBI:43474; formula HO4P, charge -2; SMILES O=P([O-])([O-])O
- H(+) [hydron]: CHEBI:15378; formula H, charge 1; SMILES [H+]
Status: approved, chemically balanced.

These participants make up RHEA:87983: wogonin + ATP + H2O = wogonin 7-O-phosphate + AMP + phosphate + H(+)
Comment: Published in: Hsu, C., Tsai, H.Y., Chen, S.D., Chang, C.F. and Su, N.W. Molecular insights into a promiscuous dikinase catalyzing monophosphorylation of structurally diverse natural polyphenols. ACS Catalysis 15 (2025) 13179–13191. DOI:10.1021/acscatal.5c03147
